A compound

Properties
  Formula: C23H38N3O25P3
  Exact mass: 849.1007
  Mol weight: 849.47

Reactions
  UDP-alpha-D-galactose + UDP-N-acetyl-alpha-D-glucosamine <=> UMP + this compound (R00504, EC 2.7.8.18)

This compound is UDP-N-acetyl-6-(alpha-D-galactose-1-phospho)-alpha-D-glucosamine.
KEGG compound C04739
Also called: UDP-N-acetyl-6-(D-galactose-1-phospho)-D-glucosamine

Cross-references
  PubChem: 7310
  ChEBI: 68681
  NIKKAJI: J2.753.471F
